# G protein beta-gamma dimer (GNB2, GNG7)

Organism: Homo sapiens
Source: CORUM
Cell line: HEK 293T cells
Purification: affinity chromatography technology
Reference: PMID 19376773

Subunits (2):
- GNB2 (G protein subunit beta 2): Guanine nucleotide-binding protein G(I)/G(S)/G(T) subunit beta-2
- GNG7 (G protein subunit gamma 7): Guanine nucleotide-binding protein G(I)/G(S)/G(O) subunit gamma-7

Synonyms: GNG7-GNB2 complex
Functions: signal transduction; regulation of G protein-coupled receptor signaling pathway
